Curated chemical-gene interactions, Comparative Toxicogenomics Database
Organism: organism not stated

Interactions in context:
- the compound inhibits the reaction [NPY protein results in increased abundance of Inositol 1,4,5-Trisphosphate] (PMID 7742479)
- the compound inhibits the reaction [PYY protein results in increased abundance of Inositol 1,4,5-Trisphosphate] (PMID 7742479)

Compound: PYX 2 (MeSH C079216)
